Ortholog: plant 3beta-hydroxysteroid-4alpha-carboxylate 3-dehydrogenase
KEGG ortholog K23558
EC: 1.1.1.418

Reactions catalysed
* 3beta-Hydroxy-4beta,14alpha-dimethyl-9beta,19-cyclo-5alpha-ergost-24(24(1))-en-4alpha-carboxylate + NAD+ <=> Cycloeucalenone + NADH + CO2 + H+ (R12371)
* 3beta-Hydroxyergosta-7,24(24(1))-dien-4alpha-carboxylate + NAD+ <=> Episterone + NADH + CO2 + H+ (R12375)
* 4alpha-Carboxy-stigmasta-7,24(24(1))-dien-3beta-ol + NAD+ <=> Avenastenone + NADH + CO2 + H+ (R12376)

Pathways
* Steroid biosynthesis (map00100)
* Metabolic pathways (map01100)
* Biosynthesis of secondary metabolites (map01110)

Modules
* Phytosterol biosynthesis, squalene 2,3-epoxide => campesterol/sitosterol (M00917)

Functional classification
* Enzymes > 1. Oxidoreductases > 1.1  Acting on the CH-OH group of donors > 1.1.1  With NAD+ or NADP+ as acceptor > 1.1.1.418  plant 3beta-hydroxysteroid-4alpha-carboxylate 3-dehydrogenase (decarboxylating)

Genes in model organisms
* Arabidopsis thaliana (thale cress): 3BETAHSD/D1, 3BETAHSD/D2, AT2G43420
* Oryza sativa japonica (Japanese rice): 4333070, 4333071, 4347580

References
* Rahier A et al. Molecular and enzymatic characterizations of novel bifunctional 3beta-hydroxysteroid dehydrogenases/C-4 decarboxylases from Arabidopsis thaliana. J Biol Chem 281:27264-77 (2006) doi:10.1074/jbc.M604431200
* Rahier A et al. Homology modeling and site-directed mutagenesis reveal catalytic key amino acids of 3beta-hydroxysteroid-dehydrogenase/C4-decarboxylase from Arabidopsis. Plant Physiol 149:1872-86 (2009) doi:10.1104/pp.108.132282
